OPTC
Organism: Homo sapiens
Identifier: Q9UBM4
Protein name: Opticin

Regulation collected from pathway and interaction resources:
Binding partners, no direction known: CRK [DOMINO, SPIKE; PMID 17474147]

Intercellular roles and location: ecm, extracellular, secreted